Pathway: lipopolysaccharide biosynthesis
Organism: Pseudomonas aeruginosa (strain LESB58)

Class: Bacterial outer membrane biogenesis

Member: Bifunctional polymyxin resistance protein ArnA, gene arnA (PLES_14791), UniProt B7VBN2, EC 2.1.2.13, 1.1.1.305
  UDP-alpha-D-glucuronate + NAD(+) = UDP-beta-L-threo-pentopyranos-4-ulose + CO2 + NADH [RHEA:24702]
  UDP-4-amino-4-deoxy-beta-L-arabinose + (6R)-10-formyltetrahydrofolate = UDP-4-deoxy-4-formamido-beta-L-arabinose + (6S)-5,6,7,8-tetrahydrofolate + H(+) [RHEA:24706]
  Evidence for the pathway: by sequence model
Member: UDP-4-amino-4-deoxy-L-arabinose--oxoglutarate aminotransferase, gene arnB (PLES_14811), UniProt B7VBN4, EC 2.6.1.87
  UDP-4-amino-4-deoxy-beta-L-arabinose + 2-oxoglutarate = UDP-beta-L-threo-pentopyranos-4-ulose + L-glutamate [RHEA:24710]
  Cofactors: pyridoxal 5'-phosphate
  Evidence for the pathway: by sequence model
Member: Undecaprenyl-phosphate 4-deoxy-4-formamido-L-arabinose transferase, gene arnC (PLES_14801), UniProt B7VBN3, EC 2.4.2.53
  UDP-4-deoxy-4-formamido-beta-L-arabinose + di-trans,octa-cis-undecaprenyl phosphate = 4-deoxy-4-formamido-alpha-L-arabinopyranosyl di-trans,octa-cis-undecaprenyl phosphate + UDP [RHEA:27722]
  Location: Cell inner membrane; Multi-pass membrane protein
  Function: Catalyzes the transfer of 4-deoxy-4-formamido-L-arabinose from UDP to undecaprenyl phosphate. The modified arabinose is attached to lipid A and is required for resistance to polymyxin and cationic antimicrobial peptides.
  Evidence for the pathway: by sequence model
Member: Probable 4-deoxy-4-formamido-L-arabinose-phosphoundecaprenol deformylase ArnD, gene arnD (PLES_14781), UniProt B7VBN1, EC 3.5.1.n3
  4-deoxy-4-formamido-alpha-L-arabinopyranosyl di-trans,octa-cis-undecaprenyl phosphate + H2O = 4-amino-4-deoxy-alpha-L-arabinopyranosyl di-trans,octa-cis-undecaprenyl phosphate + formate [RHEA:27734]
  Function: Catalyzes the deformylation of 4-deoxy-4-formamido-L-arabinose-phosphoundecaprenol to 4-amino-4-deoxy-L-arabinose-phosphoundecaprenol. The modified arabinose is attached to lipid A and is required for resistance to polymyxin and cationic antimicrobial peptides.
  Evidence for the pathway: by sequence model
Member: Probable 4-amino-4-deoxy-L-arabinose-phosphoundecaprenol flippase subunit ArnE, gene arnE (PLES_14761), UniProt B7VBM9
  Location: Cell inner membrane; Multi-pass membrane protein
  Function: Translocates 4-amino-4-deoxy-L-arabinose-phosphoundecaprenol (alpha-L-Ara4N-phosphoundecaprenol) from the cytoplasmic to the periplasmic side of the inner membrane.
  Evidence for the pathway: by sequence model
Member: Probable 4-amino-4-deoxy-L-arabinose-phosphoundecaprenol flippase subunit ArnF, gene arnF (PLES_14751), UniProt B7VBM8
  Location: Cell inner membrane; Multi-pass membrane protein
  Function: Translocates 4-amino-4-deoxy-L-arabinose-phosphoundecaprenol (alpha-L-Ara4N-phosphoundecaprenol) from the cytoplasmic to the periplasmic side of the inner membrane.
  Evidence for the pathway: by sequence model
Member: 3-deoxy-manno-octulosonate cytidylyltransferase, gene kdsB (PLES_20831), UniProt B7V149, EC 2.7.7.38
  3-deoxy-alpha-D-manno-oct-2-ulosonate + CTP = CMP-3-deoxy-beta-D-manno-octulosonate + diphosphate [RHEA:23448]
  Location: Cytoplasm
  Evidence for the pathway: by sequence model
